Organism: Mus musculus
Source: miRTarBase
Content: experimentally tested microRNA to target interactions; genes are those of the organism named

Weak evidence from HITS-CLIP, PMID 19536157 (6):
Magee2, Trp53i11, Ptpre, Zfp488, Ca10, Clec7a

Weak evidence from HITS-CLIP, PMID 21258322 (18):
- Lcp2 (lymphocyte cytosolic protein 2)
- Foxk1 (forkhead box K1)
- Dmd (dystrophin, muscular dystrophy)
- St18 (suppression of tumorigenicity 18)
- Rasal2 (RAS protein activator like 2)
- Acot2 (acyl-CoA thioesterase 2)
- Btrc (beta-transducin repeat containing protein)
- Ubtf (upstream binding transcription factor, RNA polymerase I)
- Trim65 (tripartite motif-containing 65)
- Trim71 (tripartite motif-containing 71)
- Ncam1 (neural cell adhesion molecule 1)
- Gpr68 (G protein-coupled receptor 68)
- Neurod2 (neurogenic differentiation 2)
- Ubxn8 (UBX domain protein 8)
- Arhgef9 (CDC42 guanine nucleotide exchange factor 9)
- Mbnl3 (muscleblind like splicing factor 3)
- B4galt6 (UDP-Gal:betaGlcNAc beta 1,4-galactosyltransferase, polypeptide 6)
- Tns4 (tensin 4)

Weak evidence from HITS-CLIP, PMID 23142080 (5):
- Rxrb (retinoid X receptor beta)
- Bnc2 (basonuclin zinc finger protein 2)
- Vcf1 (VCP nuclear cofactor family member 1)
- Fndc7 (fibronectin type III domain containing 7)
- Slc6a8 (solute carrier family 6 (neurotransmitter transporter, creatine), member 8)

Weak evidence from HITS-CLIP, PMID 23597149 (36):
Ap1ar Bend4 Cacna2d2 Ceacam1 Csf2ra Elovl6 Epas1 Fndc3a Gfra2 Gm4841 Havcr2 Igf2 Itga9 Kcnj16 Map3k7 Mdm2 Nab1 Npr3 Nsun3 Oxtr Pgm5 Rab11fip1 Sim1 Slc1a2 Slc25a12
Slc60a2c Slc6a17 Smo Snx12 Stxbp5l Tacr2 Tnfrsf13c Wrn Zfp248 Zfp449 Zfp92

Weak evidence from HITS-CLIP, PMID 25083871 (20):
Fermt1 Rnf11 Cd200r1 Etv3 Akap7 Ltf Pten Agtrap Dzip3 Chrnd Cd28 Chrna1 Tet2 Oxsm Nat8f2 Zfp26 Rhobtb1 Nat8f4 Zfp157 Bltp3b

microRNA: mmu-miR-466j
